NCAPH
Organism: Homo sapiens
Identifier: Q15003
Protein name: Condensin complex subunit 2

Regulation collected from pathway and interaction resources:
1. CSNK2A1 (Casein kinase II subunit alpha) inhibits NCAPH [KEGG-MEDICUS, PhosphoSite, iPTMnet; PMID 17066080]
2. Signalling regulators without a cited paper, each activates NCAPH: AURKB [KEGG-MEDICUS, Wang]
3. Signalling regulators without a cited paper, each acts on NCAPH: CDK2 [HPRD, PhosphoSite, iPTMnet, phosphoELM]
4. Signalling regulators without a cited paper, each inhibits NCAPH: CSNK2A2 [KEGG-MEDICUS]
5. AR (Androgen receptor) regulates transcription of NCAPH [HTRIdb; PMID 20610535]
6. Phosphorylation at Thr49 by CDK2 [HPRD, PhosphoSite, phosphoELM]
7. Phosphorylation at Ser570 by CSNK2A1 [PhosphoSite]
8. Binding partners, no direction known: ACTN3 [CA1, Cui2007, Wang; PMID 11160423]; CAMK2A [CA1, Cui2007, Wang; PMID 10827168, 11160423]; GRIN2A [CA1, Cui2007, Wang; PMID 10827168]; NCAPD2 [HINT, IntAct, SPIKE, Wang; PMID 17268547, 26496610, 35271311]; NCAPG [HINT, IntAct, SPIKE, Wang; PMID 17268547, 26496610, 30858338, 35271311]; SMC2 [HINT, IntAct, SPIKE, Wang; PMID 17268547, 21633354, 26496610, 35271311]; SMC4 [HINT, IntAct, SPIKE, Wang; PMID 17268547, 26496610, 35271311]

Intercellular roles and location: intracellular